# VPS inhibitor protein E
KEGG ortholog K15478
Symbol: vipE

## Pathways
  Legionellosis (map05134)
